# cilia- and flagella-associated protein 43
KEGG ortholog K24223
Symbol: CFAP43, WDR96

Diseases:
Spermatogenic failure (H01282)
Congenital hydrocephalus (H01677)

Functional classification:
KEGG Orthology (KO) > Brite Hierarchies > Protein families: signaling and cellular processes > Cilium and associated proteins
Cilium and associated proteins > Motile cilia and associated proteins > Tether/Tether head (T/TH) complex

Genes in model organisms:
Homo sapiens (human): CFAP43
Mus musculus (house mouse): Cfap43
Drosophila melanogaster (fruit fly): CG17687
Rattus norvegicus (rat): Cfap43
Danio rerio (zebrafish): cfap43

References:
Coutton C et al. Mutations in CFAP43 and CFAP44 cause male infertility and flagellum defects in Trypanosoma and human. Nat Commun 9:686 (2018) doi:10.1038/s41467-017-02792-7
